Pathway figure: Ketogenesis controls mitochondrial gene expression and rescues mitochondrial bioenergetics after cervical spinal cord injury in rats
Paper: Ketogenesis controls mitochondrial gene expression and rescues mitochondrial bioenergetics after cervical spinal cord injury in rats. Oscar Seira, et al. Sci Rep. 2021;11:16359. PMC8357839, F6
Possible Homo sapiens genes, matched automatically to the figure's text: STAT3, KEAP1, TFAM, MAL
Possible Mus musculus genes, matched automatically to the figure's text: Stat3, Keap1, Vdac1, Tfam, Mal, fa

Caption: Graphical summary of the proposed mechanism of mitochondrial bioenergetics rescue and activation of antioxidant pathways by ketogenic diet after SCI. After SCI, an increase in ROS production would affect several complexes of the Electron Transport System (ETS) leading to a global dysfunction in cellular bioenergetics. Treatment with KD would lead to an increase in ketone bodies that would bind to specific receptors (i.e. HCA2, FFR2 or unknown). The activation of these receptors would trigger phosphorylation of ERK1/2 and the increase in expression of Stat3 and mTOR . mTOR would regulate ribosomal translation and the subsequent synthesis of proteins and growth factors that are nutrient-dependent. Simultaneously, an increase in VDAC1 expression, might contribute to the translocation of phospho-ERK1/2 (and other essential proteins) into the mitochondrial matrix where by binding the mitochondrial transcription factor (TFAM) would lead to an increase mtDNA transcription and a subsequent expression of several components of the ETS contributing to the mitochondrial bioenergetics rescue. Furthermore, the presence of the mitochondrial pools of Stat3 and mTOR/p70-S6K would contribute to the activation of some of the complexes of the ETS and to reduce ROS production inside the mitochondria. KD treatment would also increase activation of the NRF2-dependent antioxidant pathway that not only would activate expression of antioxidant and DNA repair genes, but whose mitochondrial-associated pool might also help reducing cellular apoptosis. Moreover, KBs might act as an alternative substrate and promote neuroprotection. Overall, our data indicates that KD treatment regulates mtDNA transcription, DNA transcription and ribosomal translation, which altogether contributes to the improvement of mitochondrial bioenergetics after SCI. Created with BioRender.com.
